# Pirbuterol acetate (USAN)
KEGG drug D00686
Also called: Maxair (TN)

Properties:
* Formula: C12H20N2O3. C2H4O2
* Exact mass: 300.1685
* Mol weight: 300.35

Efficacy:
* Bronchodilator, beta2-Adrenergic receptor agonist

Targets:
* ADRB2

Pathways of the targets:
* Calcium signaling pathway (hsa04020)
* cAMP signaling pathway (hsa04024)
* Neuroactive ligand-receptor interaction (hsa04080)

Class:
* Cardiovascular agent
* DG01456  Adrenergic receptor agonist
* DG01455  beta-Adrenergic receptor agonist
* DG01452  beta2-Adrenergic receptor agonist

Classification:
* Anatomical Therapeutic Chemical (ATC) classification > R RESPIRATORY SYSTEM > R03 DRUGS FOR OBSTRUCTIVE AIRWAY DISEASES > R03A ADRENERGICS, INHALANTS > R03AC Selective beta-2-adrenoreceptor agonists > R03AC08 Pirbuterol
* Anatomical Therapeutic Chemical (ATC) classification > R RESPIRATORY SYSTEM > R03 DRUGS FOR OBSTRUCTIVE AIRWAY DISEASES > R03C ADRENERGICS FOR SYSTEMIC USE > R03CC Selective beta-2-adrenoreceptor agonists > R03CC07 Pirbuterol
* Drug groups > Cardiovascular agent > DG01456  Adrenergic receptor agonist > DG01455  beta-Adrenergic receptor agonist > DG01452  beta2-Adrenergic receptor agonist > DG01048  Pirbuterol
* Target-based classification of drugs > G Protein-coupled receptors > Rhodopsin family > Adrenaline > ADRB2

Comment:
* Phenethylamine derivative
* ATC code: R03AC08 R03CC07
* Chemical structure group: DG01048

Cross-references:
* CAS: 65652-44-0
* PubChem: 7847752
* ChEBI: 8246
* LigandBox: D00686
* J-GLOBAL: J244.942K
